Curated chemical-gene interactions, Comparative Toxicogenomics Database
Organism: Pan troglodytes

Interactions in context:
- the compound inhibits the reaction [CYP3A4 protein results in increased oxidation of 7-benzyloxy-4-trifluoromethylcoumarin] (PMID 19299527)

Compound: Ethinyl Estradiol (MeSH D004997)
